Automatic matches of the figure's words to Homo sapiens gene names (unchecked): ZEB1, ZEB2, FSCN1, CDH1, CDH2

Caption: Schematic representation of the proposed mechanism of long non‐coding RNA urothelial cancer‐associated 1 (lncRNA‐UCA1)‐mediated bladder cancer progression through the hsa‐miR‐145–zinc finger E‐box binding homeobox 1 and 2 (ZEB1/2)–fascin homologue 1 (FSCN1) pathway.
Paper: Long non‐coding RNA urothelial cancer‐associated 1 promotes bladder cancer cell migration and invasion by way of the hsa‐miR‐145–ZEB1/2–FSCN1 pathway. Mei Xue, et al. Cancer Sci. 2016 Jan;107(1):18-27. PMC4724815, F6
Pathway figure: Long non‐coding RNA urothelial cancer‐associated 1 promotes bladder cancer cell migration and invasion by way of the hsa‐miR‐145–ZEB1/2–FSCN1 pathway
